EC 3.4.21.5: thrombin (BRENDA) (part 6 of 14)
Reaction: selective cleavage of Arg-/-Gly bonds in fibrinogen to form fibrin and release fibrinopeptides A and B

Inhibitors (-) (continued):
- argatroban (thrombin inhibition by argatroban improves neurological outcomes and provides neuroprotection against acute events after subarachnoid hemorrhage such as blood-brain barrier disruption, brain edema, and cell death); Rattus norvegicus [Sugawara 2009]
- argatroban direct thrombin inhibitor; Homo sapiens [Suzuki 2009]
- ARH-067637 (the prodrug AZD-0837 is bioactively converted into the direct thrombin inhibitor ARH-067637); Homo sapiens [Turpie 2009]
- Asp-Tyr-Asp-Tyr-Gln (a pentapeptide encompassing amino acid sequence 695699 from the C-terminus of the heavy chain of factor Va inhibits prothrombin activation by prothrombinase in a competitive manner with respect to substrate, mechanism, overview); Homo sapiens [Bukys 2006]
- Aspartame (L-Asp-L-Phe methyl ester, biphasic inhibition); Homo sapiens [Scheffler 2004]
- AZD-0837 (direct thrombin inhibitor, the prodrug AZD-0837 is bioactively converted into the direct thrombin inhibitor ARH-067637); Homo sapiens [Turpie 2009]
- AZD0837 (AZD0837 is the prodrug of ARH06737, a potent, competitive, reversible inhibitor of free and fibrin-bound thrombin); Homo sapiens [Squizzato 2009]
- AZD0837 (oral direct thrombin inhibitor, prodrug of AR-H067637); Homo sapiens [Lip 2009]
- baicalein; Bos taurus [Liu 2010]
- Baicalin (slight inhibition); Bos taurus [Liu 2010]
- benzamidine; Homo sapiens [Bezaud 1988, Guimaraes 2002]
- benzyloxycarbonyl-D-Dpa-Pro-Mpg(OPh)2 (tripeptide acyl (alpha-aminoalkyl)phosphonate inhibitor, acts via formation of a metastable pentacoordinated phosphorus intermediate that is non-covalently bound to Ser195, inhibition mechanism); Homo sapiens [Skordalakes 2001]
- beta-phenyl-D-phenylalanyl-N-(2-methoxyethyl)-L-prolinamide; Homo sapiens [Nilsson 2009]
- beta-phenyl-D-phenylalanyl-N-(3-chlorobenzyl)-L-prolinamide; Homo sapiens [Baum 2009]
- beta-phenyl-D-phenylalanyl-N-(4-carbamimidoylbenzyl)-L-prolinamide; Homo sapiens [Baum 2009]
- beta-phenyl-D-phenylalanyl-N-(thiophen-2-ylmethyl)-L-prolinamide; Homo sapiens [Nilsson 2009]
- beta-phenyl-D-phenylalanyl-N-methyl-L-prolinamide; Homo sapiens [Nilsson 2009]
- beta-phenyl-D-phenylalanyl-N-propyl-L-prolinamide; Homo sapiens [Nilsson 2009]
- bivalirudin; Homo sapiens [Mueller 2008, Cooper 2009]
- bivalirudin (complete inhibition, noncompetitive); Homo sapiens [Zavyalova 2015]
- bivalirudin (reversible bivalent thrombin inhibitor); Homo sapiens [Schaden 2010]
- bivalirudin (synthetic hirudin derivative); Homo sapiens [Weitz 2003]
- Bovine pancreatic trypsin inhibitor; Homo sapiens [De Cristofaro 2004]
- butyl 4-carbamimidoyl-N-(naphthalen-2-ylsulfonyl)phenylalaninate; Homo sapiens [Nicolotti 2010]
- Ca2+ (50% inhibition at 10 mM); Salmo salar [Michaud 2002]
- Ca2+ (slight inhibition at 10 mM); Homo sapiens [Michaud 2002]
- Cds03 (CdsO3 binds to exosite II of thrombin to allosterically disrupt the catalytic apparatus resulting in inhibition); Homo sapiens [Verghese 2009]
- CH-248 (i.e. (R)-cyclohexylalanyl-Pro-Arg[CH2OCH2CF3]); Homo sapiens [Deinum 2002]
- chondroitin 6-sulfate (low inhibitory potential in anticoagulation assay); Homo sapiens [Mourao 2001]
- CRC 220 (binding mode to the enzyme, crystal structure); Homo sapiens [Dullweber 2001]
- D-Phe-L-Pro-L-Arg-chloromethylketone; Homo sapiens [Lima 2009]
- D-Phe-Pro-Arg (potent inhibitor); Homo sapiens [Baum 2009]
- D-Phe-Pro-Arg-chloromethylketone; Homo sapiens [Backes 2000, Pineda 2004b, Kastl 2009]
- D-phenylalanyl-L-prolyl-L-arginyl-L-prolylglycine (complete inhibition at 20 mM); Homo sapiens [Freitas 2010]
- D-phenylalanyl-N-(3-chlorobenzyl)-L-prolinamide; Homo sapiens [Baum 2009]
- D-phenylalanyl-N-(4-carbamimidoylbenzyl)-L-prolinamide; Homo sapiens [Baum 2009]
- dabigatran (BIBR 953, potent competitive and reversible inhibitor of thrombin, inhibiting both thrombin activity and generation, dabigatran displays highly selective, rapid, and reversible binding to thrombin8 and potently inhibits platelet aggregation with a concentration that produces 50% inhibition similar to the Ki of thrombin); Homo sapiens [Stangier 2009]
- dabigatran (comparison of thrombin inhibitors dabigatran and enoxaparin in unilateral total knee arthroplasty patients after surgery. Dabigatran shows inferior efficacy to enoxaparin. Bleeding rates are similar, and no drug-related hepatic illness has been recognized); Homo sapiens [Kashyap 2009]
- dabigatran (i.e. N-[2-(4-amidinophenylaminomethyl)-1-methyl-1H-benzimidazol-5-ylcarbonyl]-N-(2-pyridinyl)-beta-alanine, direct thrombin inhibitor, dabigatran inhibits thrombin-induced cell proliferation at concentrations of 50-1000 ng/ml); Homo sapiens [Bogatkevich 2009]
- dabigatran (specific, competitive and reversible inhibitor of thrombin, dabigatran binds to the active site of thrombin via hydrophobic interactions and can inhibit both free and fibrin-bound thrombin); Homo sapiens [Turpie 2009]
- dabigatran (thrombin is inhibited by 300 ng/ml); Homo sapiens [Christersson 2010]
- dabigatran etexilate; Homo sapiens [Schaden 2010]
- dabigatran etexilate (the commercial preparation name is Pradaxa, also named BIBR 1048, potent, non-peptidic small molecule that specifically and reversibly inhibits both free and clot-bound thrombin by binding to the active site of thrombin); Homo sapiens [Squizzato 2009]
- dermatan sulfate (isolated from skin of Raja radula, in presence of heparin cofactor II or antithrombin. Dermatan sulfate from ray skin catalyzes the thrombin inhibition by heparin cofactor II or antithrombin primarily by forming a dermatan sulfate-inhibitor complex more reactive than the free inhibitor towards the protease); Homo sapiens [Ben Mansour 2009]
- diethyl [([[(3-carbamimidoylphenyl)amino](3,4-diphenoxyphenyl)acetyl]amino)methyl]phosphonate; Homo sapiens [Nicolotti 2010]
- diethyl [([[(4-carbamimidoylphenyl)amino](4-phenoxyphenyl)acetyl]amino)methyl]phosphonate; Homo sapiens [Nicolotti 2010]
- diethyl [([[2-(benzyloxy)phenyl][(3-carbamimidoylphenyl)amino]acetyl]amino)methyl]phosphonate; Homo sapiens [Nicolotti 2010]
- dihydromyricetin (slight inhibition); Bos taurus [Liu 2010]
- diisopropyl fluorophosphate; Homo sapiens [Fenton 1977]
- diisopropyl fluorophosphate (unlike alpha-thrombin, beta-thrombin is not protected from inhibition by diisopropyl fluorophosphate in the presence of fibrinogen); Homo sapiens [Bezaud 1988]
- dipetalogastin II (strong inhibitor, fron the assassin bug Dipetalogaster maximus); Homo sapiens [Lopez 2003]
- dipetarudin (cloning and purification of the chimeric inhibitor composed of the N-terminal head structure of dipetalogastin II and the exosite 1 blcking segment of hirudin, connected through a five glycine linker, MW 7560); Homo sapiens [Lopez 2003]
- DNA aptamer 15-TBA (a thrombin-binding aptamer that binds to thrombin exosites, noncompetitive inhibition type); Homo sapiens [Zavyalova 2012]
- DNA aptamer 31-TBA (a thrombin-binding aptamer that binds to thrombin exosites, competitive inhibition type); Homo sapiens [Zavyalova 2012]
- DV23 (i.e. SDQGDVAEPKMHKTAPPFDFEAIPEEYLDDES, a variegin variant, a fast, tight-binding, competitive inhibitor); Homo sapiens [Koh 2011]
- DV23K10R (i.e. SDQGDVAEPRMHKTAPPFDFEAIPEEYLDDES, a variegin variant, a fast, tight-binding, competitive inhibitor); Homo sapiens [Koh 2011]
- DV24 (i.e. SDQGDVAEPKMHKTAPPFDFEAIPEEYLDDES, a variegin variant, a fast, tight-binding, competitive inhibitor); Homo sapiens [Koh 2011]
- DV24H12A (i.e. SDQGDVAEPKMAKTAPPFDFEAIPEEYLDDES, a variegin variant, a fast, tight-binding, competitive inhibitor); Homo sapiens [Koh 2011]
- DV24K10R (i.e. SDQGDVAEPRMHKTAPPFDFEAIPEEYLDDES, a variegin variant, a fast, tight-binding, competitive inhibitor); Homo sapiens [Koh 2011]
- DV24K10RY; Homo sapiens [Koh 2011]
- DV24K10RYphos (i.e. SDQGDVAEPRMHKTAPPFDFEAIPEEYphosLDDES, a variegin variant, a fast, tight-binding, competitive inhibitor); Homo sapiens [Koh 2011]
- DV24K10RYsulf (i.e. SDQGDVAEPRMHKTAPPFDFEAIPEEYsulfLDDE, a variegin variant, a fast, tight-binding, competitive inhibitor); Homo sapiens [Koh 2011]
- DV24Yphos (i.e. SDQGDVAEPKMHKTAPPFDFEAIPEEYphosLDDE, a variegin variant, a fast, tight-binding, competitive inhibitor); Homo sapiens [Koh 2011]
- DV24Ysulf (i.e. SDQGDVAEPKMHKTAPPFDFEAIPEEYsulfLDDE, a variegin variant, a fast, tight-binding, competitive inhibitor); Homo sapiens [Koh 2011]
- efegatran (small site-directed direct thrombin inhibitor); Homo sapiens [Weitz 2003]
- ellagic acid (competitive); Homo sapiens [Cuccioloni 2009]
- enoxaparin; Homo sapiens [Robert 2009]
- enoxaparin (a low-molecular-weight heparin, an effective inhibitor of thrombin generation and thrombin activity in plasma); Homo sapiens [Kerk 2010]
- enoxaparin (comparison of thrombin inhibitors dabigatran and enoxaparin in unilateral total knee arthroplasty patients after surgery. Dabigatran shows inferior efficacy to enoxaparin. Bleeding rates are similar, and no drug-related hepatic illness has been recognized); Homo sapiens [Kashyap 2009]
- EP21 (i.e. SDQGDVAEPKMHKTAPPFDFEAIPEEYLDDES, a variegin variant, a slow, tight-binding, competitive inhibitor); Homo sapiens [Koh 2011]
- EP25 (i.e. SDQGDVAEPKMHKTAPPFDFEAIPEEYLDDES, a variegin variant, a slow, tight-binding, competitive inhibitor); Homo sapiens [Koh 2011]
- EP25A22E (i.e. SDQGDVAEPKMHKTAPPFDFEEIPEEYLDDES, a variegin variant, a fast, tight-binding, competitive inhibitor); Homo sapiens [Koh 2011]
- epicatechin (slight inhibition); Bos taurus [Liu 2010]
- ethyl 2-(benzyl(2-(4-carbamimidoylbenzyl)-4-methyl-3-oxo-3,4-dihydro-2H-1,4-benzoxazin-7-yl)amino)-2-oxoacetate (1188fold selectivity for thrombin over trypsin, 537fold selectivitiy for thrombin over factor Xa); Homo sapiens [Ilas 2008]
- ethyl 3-(5-hydroxy-6-methoxy-2-methyl-1-benzofuran-3-yl)propanoate; Homo sapiens [Verghese 2009]
- ethyl 5,6-dihydroxy-2-methyl-1-benzofuran-3-carboxylate; Homo sapiens [Verghese 2009]
- ethyl 5-hydroxy-6-methoxy-2-methyl-1-benzofuran-3-carboxylate; Homo sapiens [Verghese 2009]
- ethyl 6-hydroxy-5-methoxy-2-methyl-1-benzofuran-3-carboxylate; Homo sapiens [Verghese 2009]
- ethyl N-[(2-[[(4-carbamimidoylphenyl)amino]methyl]-1-methyl-1H-benzimidazol-5-yl)carbonyl]-N-pyridin-2-yl-b-alaninate; Homo sapiens [Nicolotti 2010]
- factor VIII(716-731) peptide (thrombin binding sequence is GDYYEDSYEDISAYLL, competitive); Homo sapiens [Meh 2001]
- FeSO4 (incubation of thrombin with iron sulfate in a final concentration of 0.2 mM for 25-35 min is followed by the loss of thrombin activity, the effect of reversibility depends on the time (0-100 min) of thrombin preincubation with iron. Inactivation of thrombin occurs immediately after addition of Fe2+ ions in high doses); Homo sapiens [Azizova 2009b]
- fibrin gamma'-peptides (sulfated and non-sulfated peptide sequences of the gamma'-chains of human fibrin 1 and 2, overview, competitive); Homo sapiens [Meh 2001]
- fibrinogen 1 (down-regulation of thrombin production); Homo sapiens [de Bosch 2002]
- fibrinogen 2 (more potent inhibition compared to fibrinogen 1, down-regulation of thromin production); Homo sapiens [de Bosch 2002]
- fibrinogen gamma'(408-427) peptide (of the gamma'-domain, thrombin binding sequence is VRPEHPAETEYDSLYPEDDL, competitive); Homo sapiens [Meh 2001]
- formyl-L-Asp-L-Phe methyl ester (biphasic inhibition, 80% inhibition at 2.52 mM, inhibition is reversible); Homo sapiens [Scheffler 2004]
- fucosylated chondroitin sulfate (from sea cucumber Ludwigothurea grisea, chemical composition, native or desulfated, carboxyl-reduced, or defucosylated, inhibitory potential in anticoagulation assay, overview, presence of antithrombin or heparin cofactor II is required for inhibition, inhibition of thrombin generation by thromboplastin); Homo sapiens [Mourao 2001]
- galangin (slight inhibition); Bos taurus [Liu 2010]
- glycerol (decreases cleavage rates with n-butyl derivatives); Homo sapiens [Fasco 1973]
- glycoprotein Ibalpha(1-282) peptide (binds to exosite II of the enzyme, inhibits activation of factor VIII to more than 70%); Homo sapiens [De Cristofaro 2003a]
- glycoprotein Ibalpha(268-282) peptide (binds to exosite II of the enzyme, inhibits activation of factor VIII and cleavage of factor VIII(341-376) peptide to more than 70%); Homo sapiens [De Cristofaro 2003a]
- glycosaminoglycan AD17; Bos taurus [Numakura 2010]
- glycosaminoglycan AD4 (shows only small inhibitory activity toward thrombin and the inhibition does not proceed beyond 40% inhibition); Bos taurus [Numakura 2010]
- glycosaminoglycan AD9 (shows only small inhibitory activity toward thrombin and the inhibition does not proceed beyond 40% inhibition); Bos taurus [Numakura 2010]
- glycosaminoglycan AE11 (modest inhibitory effect on thrombin activity); Bos taurus [Numakura 2010]
- glycosaminoglycan AE15; Bos taurus [Numakura 2010]
- glycosaminoglycan AE29; Bos taurus [Numakura 2010]
- glycosaminoglycan AE6 (modest inhibitory effect on thrombin activity); Bos taurus [Numakura 2010]
- glycosaminoglycan CS-D; Bos taurus [Numakura 2010]
- glycosaminoglycan CS-E; Bos taurus [Numakura 2010]
- glycosaminoglycan DE17; Bos taurus [Numakura 2010]
- glycosaminoglycan DE2; Bos taurus [Numakura 2010]
- glycosaminoglycan DE9; Bos taurus [Numakura 2010]
- GPRP (pseudo-complete inhibition, noncompetitive); Homo sapiens [Zavyalova 2015]
- GR157368 (5-(2-oxo-hexahydro-cyclopenta[b]furna-3-yl)-pentanamide); Homo sapiens [Jhoti 1999]
- GR166081 (5-[5-(4-hydroxy-phenyl)-2-oxo-3,3a,8,8a,tetrahydro-2H-indeno[2,1-b]furan-3-yl]-pentanamidine); Homo sapiens [Jhoti 1999]
- GR167088 (5-[5-(4-methoxy-phenyl)-2-oxo-3,3a,8,8a-tetrahydro-2H-indeno[2,1-b]furan-3-yl]-pentanamide); Homo sapiens [Jhoti 1999]
- GR179849 (4-[3-(4-carbamidoyl-butyl)-2-oxo-1,2,3,3a,8,8a-hexahydro-cyclopenta[a]inden-5-yl]-N,N-diethylbenzamide); Homo sapiens [Jhoti 1999]
- H-D-Phe-Pro-Arg-chloromethylketone (irreversible thrombin inhibitor); Homo sapiens [Robert 2009]
- HD1-22 (bivalent fusion aptamer consisiting of 15-base spanning DNA aptamer HD1 which specifically inhibits the procoagulant functions of thrombin, and aptamer HD22 which binds to exosite 2 of thrombin, interconnected by a poly-dA linker. Aptamer HD1-22 prolongs clotting times of the thrombin time, activated partial thromboplastin time, ecarin clotting time, and lag-time of the tissue factor triggered thrombin generation assay. thrombin-induced platelet aggregation is more effectively inhibited by HD1-22 than by bivalirudin. The anticoagulant activities of HD1-22 are fully reversed by addition of antidote-oligodeoxynucleotides); Homo sapiens [Mueller 2008]
- HD22 (aptamer, mitogen); Homo sapiens [De Cristofaro 2003a]
- hemalin (protein of about 20 kDa, isolated from a midgut cDNA library from the hard tick Haemaphysalis longicornis. Hemalin delays bovine plasma clotting time and inhibits both thrombin-induced fibrinogen clotting and platelet aggregation. Hemalin may play a role in tick blood feeding); Bos taurus [Liao 2009]
- heparin; Homo sapiens [Schaden 2010]
- heparin (blocks enzyme interaction with A2 subunit of substrate factor VIII); Homo sapiens [Nogami 2005b]
- heparin (from porcine intestinal mucosa, about 16.5 kDa); Homo sapiens [De Cristofaro 2004]
- heparin (from porcine mucosa, inhibitory effect on fluid-phase and surface-bound thrombin in vivo in rabbits and in vitro); Bos taurus, Homo sapiens [Buchanan 2001]
- heparin (inactive if complexed with antithrombin); Homo sapiens [Weitz 2003]
- heparin (partial inhibition, noncompetitive); Homo sapiens [Zavyalova 2015]
- heparin (unfractionated, high inhibitory potential in anticoagulation assay, inhibition of thrombin generation by thromboplastin); Homo sapiens [Mourao 2001]
- heparin cofactor II (HCII, i.e. alpha1-antitrypsin, a serpin cofactor, contains a unique N-terminal extension that binds thrombin exosite 1, the mutant M358R is more active in inhibition of thrombin than the wild-type protein, maximal enhancement of alpha1-PI M358R activity requires the acidic residues between HCII residues 55 and 75); Homo sapiens [Sutherland 2006]
- heparin cofactor II (enhances the inhibitory effect of thrombin inhibitors); Homo sapiens [Mourao 2001]
- heparin cofactor II (i.e. HCII, facilitated by heparin or dermatan sulfate in vitro, complex formation, these glycosaminoglycans are cleaved by leukocyte elastase in vivo which alters HCII and their influence on the enzyme in vivo, overview); Homo sapiens [Maekawa 2000]
- heparin cofactor II (i.e. HCII, from human plasma, recombinant mutants, mediates enzyme inhibition with heparin, dermatan sulfate and sulfated polysaccharides from green algae Chlorophyta); Homo sapiens [Hayakawa 2000]
- heparin cofactor II (inhibitory effect on fluid-phase and surface-bound thrombin); Bos taurus, Homo sapiens [Buchanan 2001]
- heparin cofactor II (presence of beta2-glycoprotein I protects thrombin against inactivation by heparin cofactor II. Cleavage of beta2-glycoprotein I at residues K317-T318 abrogates its protective effect); Homo sapiens [Rahgozar 2008]
- heparin cofactor II (presence of dermatan sulfate increases the rate constant for inhibition by forming a dermatan sulfate-heparin cofactor II complex more reactive than free heparin cofactor II towards thrombin); Homo sapiens [Ben Mansour 2009]
- hesperetin (slight inhibition); Bos taurus [Liu 2010]
- hesperidin (slight inhibition); Bos taurus [Liu 2010]
- hinokiflavone; Bos taurus [Liu 2010]
- Hirudin; Homo sapiens, Oryctolagus cuniculus, Rattus norvegicus [Prasad 2004, Mo 2008, Fitzgibbon 2009, Green 2010, Sarilla 2010, Nilsson 2009, Parrales 2011, Marino 2010]
- Hirudin (blocks exosite 1); Homo sapiens [Lopez 2003]
- Hirudin (blocks interaction of enzyme with A1 subunit of substrate factor VIII); Homo sapiens [Nogami 2005b]
- Hirudin (hirudin-(54-65) (an analog of the COOH terminus of hirudin), inhibits the exosite 2-mediated interaction of thrombin with immobilized gamma'-peptide); Homo sapiens [Petrera 2009]
- Hirudin (irreversible, bivalent thrombin inhibitor); Homo sapiens [Schaden 2010]
- Hirudin (irreversible, direct thrombin inhibitor, competitive to fibrin, noncompetitive to fibrin); Homo sapiens [Weitz 2003]
- Hirudin (specific inhibition); Homo sapiens [Lam 2007]
- Hirudin (specific inhibitor); Homo sapiens [Zhang 2010]
- Hirudin (tight-binding thrombin inhibitor); Homo sapiens [Robert 2009]
- hirudin(53-64) peptide (thrombin binding sequence is NGDFEEIPEEYL, competitive); Homo sapiens [Meh 2001]
- hirugen (complete inhibition, noncompetitive); Homo sapiens [Zavyalova 2015]
- hirulog-1 (i.e. bivalirudin or DFPRPGGGGNGDFEEIPEEYL, a variegin variant, a fast, tight-binding, competitive inhibitor); Homo sapiens [Koh 2011]
- human GPIBalpha(269-287) peptide (thrombin binding sequence is DEGDTDLYDYYPEEDTEGD, competitive); Homo sapiens [Meh 2001]
- human heparin cofactor II(56-75) peptide (thrombin binding sequences are GEEDDDYLDLE and EDDDYIDIVD, competitive); Homo sapiens [Meh 2001]
- human PAR1(52-69) peptide (thrombin binding sequence is YEPFWEDEEKNESGLTEY, competitive); Homo sapiens [Meh 2001]
- hyperin (slight inhibition); Bos taurus [Liu 2010]
- inhibitor from Dipetalogaster maximus (a bloodsucking bug, anticoagulant inhibitor, biochemical characterization: slow, tight-binding, N-terminal amino acid sequencing, molecular mass of the four components each about 12 kDa, 9304.7 anti-IU/mg protein); Homo sapiens [Lange 2000]
- inogatran (binding mode to the enzyme, crystal structure); Homo sapiens [Dullweber 2001]
- inogatran (i.e. carboxymethyl-(R)-cyclohexylalanyl-L-piperidine-2-carboxylic acid noragmatine); Homo sapiens [Deinum 2002]
- Intimatan (heparin cofactor II agonist, inhibitory effect on fluid-phase and surface-bound thrombin in vivo in rabbits and in vitro); Bos taurus, Homo sapiens [Buchanan 2001]
- isohamnetin 3-O-nehesperridin (slight inhibition); Bos taurus [Liu 2010]
- isorhamnetin; Bos taurus [Liu 2010]
- isorhamnetin 3-O-(6-O-alpha-L-rhamnopyranosyl)-beta-D-glucopyranoside (slight inhibition); Bos taurus [Liu 2010]
- kaempferol; Bos taurus [Liu 2010]
- kaempferol 3-O-(2'',4''-di-(E)-p-coumaroyl)-rhamnoside; Bos taurus [Liu 2010]
- kaempferol 3-O-(2''-p-coumaroyl)-rhamnoside; Bos taurus [Liu 2010]
- kaempferol 3-O-(2-O-alpha-L-rhamnopyranosyl)-beta-D-glucopyranoside (slight inhibition); Bos taurus [Liu 2010]
- kaempferol 3-O-beta-D-glucoside (slight inhibition); Bos taurus [Liu 2010]
- L-Phe-L-Pro-L-Arg-chloromethylketone; Homo sapiens [Kovach 2009]
- lepirudin; Homo sapiens [Curzio 2008, Cooper 2009]
- lepirudin (a recombinant form of hirudin); Homo sapiens [Robert 2009]
- lepirudin (reversible bivalent thrombin inhibitor); Homo sapiens [Schaden 2010]
- luteolin; Bos taurus [Liu 2010]
- melagatran; Homo sapiens [Nilsson 2009]
- melagatran (binding mode to the enzyme, crystal structure); Homo sapiens [Dullweber 2001]
- melagatran (direct thrombin inhibitor, inhibited by 0.001 mM); Homo sapiens [Christersson 2010]

References:
[Fenton 1977] Fenton, J.W.; Fasco, M.J.; Stackrow, A.B.; Aronson, D.L.; Young, A.M.; Finlayson, J.S Human thrombins. Production, evaluation, and properties of alpha-thrombin (1977), J. Biol. Chem., 252, 3587-3598.
[Bezaud 1988] Bezaud, A.; Guillin, M.C. Enzymic and nonenzymic properties of human beta-thrombin (1988), J. Biol. Chem., 263, 3576-3581.
[Fasco 1973] Fasco, M.J.; Fenton II, J.W. Specificity of thrombin. I. Esterolytic properties of thrombin, plasma, trypsin, and chymotrypsin with Nbeta-substituted guanidino derivatives of p-nitrophenyl-p'-guanidinobenzoate (1973), Arch. Biochem. Biophys., 159, 802-812.
[Jhoti 1999] Jhoti, H.; Cleasby, A.; Reid, S.; Thomas, P.J.; Weir, M.; Wonacott, A. Crystal structures of thombin complexed to a novel series of synthetic inhibitors containing a 5,5-trans lactone template (1999), Biochemistry, 38, 7969-7977.
[Deinum 2002] Deinum, J.; Gustavsson, L.; Gyzander, E.; Kullman-Magnusson, M.; Edstroem, A.; Karlsson, R. A thermodynamic characterization of the binding of thrombin inhibitors to human thrombin, combining biosensor technology, stopped-Flow spectrophotometry, and microcalorimetry (2002), Anal. Biochem., 300, 152-162.
[De Cristofaro 2003a] De Cristofaro, R.; De Filippis, V. Interaction of the 268-282 region of glycoprotein Ibalpha with the heparin-binding site of thrombin inhibits the enzyme activation of factor VIII (2003), Biochem. J., 373, 593-601.
[Hayakawa 2000] Hayakawa, Y.; Hayashi, T.; Lee, J.; Srisomporn, P.; Maeda, M.; Ozawa, T.; Sakuragawa, N. Inhibition of thrombin by sulfated polysaccharides isolated from green algae (2000), Biochim. Biophys. Acta, 1543, 86-94.
[Lange 2000] Lange, U.; Keilholz, W.; Schaub, G.A.; Landmann, H.; Markwardt, F.; Nowak, G. Biochemical characterization of a thrombin inhibitor from the bloodsucking bug Dipetalogaster maximus (2000), Haemostasis, 29, 204-211.
[Prasad 2004] Prasad, S.; Cantwell, A.M.; Bush, L.A.; Shih, P.; Xu, H.; Di Cera, E. Residue Asp-189 controls both substrate binding and the monovalent cation specificity of thrombin (2004), J. Biol. Chem., 279, 10103-10108.
[De Cristofaro 2004] De Cristofaro, R.; Akhavan, S.; Altomare, C.; Carotti, A.; Peyvandi, F.; Mannucci, P.M. A natural prothrombin mutant reveals an unexpected influence of A-chain structure on the activity of human alpha-thrombin (2004), J. Biol. Chem., 279, 13035-13043.
[Lopez 2003] Lopez, M.; Mende, K.; Steinmetzer, T.; Nowak, G. Cloning, purification and biochemical characterization of dipetarudin, a new chimeric thrombin inhibitor (2003), J. Chromatogr. B, 786, 73-80.
[Guimaraes 2002] Guimaraes, C.R.W.; Bicca de Alencastro, R. Thrombin inhibition by novel benzamidine derivatives: a free-energy perturbation study (2002), J. Med. Chem., 45, 4995-5004.
[Skordalakes 2001] Skordalakes, E.; Dodson, G.G.; Green, D.S.; Goodwin, C.A.; Scully, M.F.; Hudson, H.R.; Kakkar, V.V.; Deadman, J.J. Inhibition of human alpha-thrombin by a phosphonate tripeptide proceeds via a metastable pentacoordinated phosphorus intermediate (2001), J. Mol. Biol., 311, 549-555.
[Dullweber 2001] Dullweber, F.; Stubbs, M.T.; Musil, D.; Sturzebecher, J.; Klebe, G. Factorising ligand affinity: a combined thermodynamic and crystallographic study of trypsin and thrombin inhibition (2001), J. Mol. Biol., 313, 593-614.
[Backes 2000] Backes, B.J.; Harris, J.L.; Leonetti, F.; Craik, C.S.; Ellman, J.A. Synthesis of positional-scanning libraries of fluorogenic peptide substrates to define the extended substrate specificity of plasmin and thrombin (2000), Nat. Biotechnol., 18, 187-193.
[Meh 2001] Meh, D.A.; Siebenlist, K.R.; Brennan, S.O.; Holyst, T.; Mosesson, M.W. The amino acid sequence in fibrin responsible for high affinity thrombin binding (2001), Thromb. Haemost., 85, 470-474.
[Buchanan 2001] Buchanan, M.R.; Maclean, G.A.; Brister, S.J. Selective and sustained inhibition of surface-bound thrombin activity by intimatan/heparin cofactor II and its relevance to assessing systemic anticoagulation in vivo, ex vivo and in vitro (2001), Thromb. Haemost., 86, 909-913.
[de Bosch 2002] de Bosch, N.B.; Mosesson, M.W.; Ruiz-Saez, A.; Echenagucia, M.; Rodriguez-Lemoin, A. Inhibition of thrombin generation in plasma by fibrin formation (antithrombin I) (2002), Thromb. Haemost., 88, 253-258.
[Maekawa 2000] Maekawa, H.; Sato, H.; Tollefsen, D.M. Thrombin inhibition by HCII in the presence of elastase-cleaved HCII and thrombin-HCII complex (2000), Thromb. Res., 100, 443-451.
[Mourao 2001] Mourao, P.A.; Boisson-Vidal, C.; Tapon-Bretaudiere, J.; Drouet, B.; Bros, A.; Fischer, A. Inactivation of thrombin by a fucosylated chondroitin sulfate from echinoderm (2001), Thromb. Res., 102, 167-176.
[Michaud 2002] Michaud, S.E.; Wang, L.Z.; Korde, N.; Bucki, R.; Randhawa, P.K.; Pastore, J.J.; Falet, H.; Hoffmeister, K.; Kuuse, R.; Uibo, R.; Herod, J.; Sawyer, E.; Janmey, P.A. Purification of salmon thrombin and its potential as an alternative to mammalian thrombins in fibrin sealants (2002), Thromb. Res., 107, 245-254.
[Weitz 2003] Weitz, J.I. A novel approach to thrombin inhibition (2003), Thromb. Res., 109 Suppl 1, S17-22.
[Scheffler 2004] Scheffler, J.E.; Berliner, L.J. Aspartame and aspartame derivatives effect human thrombin catalytic activity (2004), Biophys. Chem., 112, 285-291.
[Pineda 2004b] Pineda, A.O.; Chen, Z.W.; Caccia, S.; Cantwell, A.M.; Savvides, S.N.; Waksman, G.; Mathews, F.S.; Di Cera, E. The anticoagulant thrombin mutant W215A/E217A has a collapsed primary specificity pocket (2004), J. Biol. Chem., 279, 39824-39828.
[Nogami 2005b] Nogami, K.; Zhou, Q.; Myles, T.; Leung, L.L.; Wakabayashi, H.; Fay, P.J. Exosite-interactive regions in the A1 and A2 domains of factor VIII facilitate thrombin-catalyzed cleavage of heavy chain (2005), J. Biol. Chem., 280, 18476-18487.
[Lam 2007] Lam, J.K.; Chion, C.K.; Zanardelli, S.; Lane, D.A.; Crawley, J.T. Further characterization of ADAMTS-13 inactivation by thrombin (2007), J. Thromb. Haemost., 5, 1010-1018.
[Sutherland 2006] Sutherland, J.S.; Bhakta, V.; Filion, M.L.; Sheffield, W.P. The transferable tail: fusion of the N-terminal acidic extension of heparin cofactor II to alpha1-proteinase inhibitor M358R specifically increases the rate of thrombin inhibition (2006), Biochemistry, 45, 11444-11452.
[Bukys 2006] Bukys, M.A.; Kim, P.Y.; Nesheim, M.E.; Kalafatis, M. A control switch for prothrombinase: characterization of a hirudin-like pentapeptide from the COOH terminus of factor Va heavy chain that regulates the rate and pathway for prothrombin activation (2006), J. Biol. Chem., 281, 39194-39204.
[Rahgozar 2008] Rahgozar, S.; Giannakopoulos, B.; Yan, X.; Wei, J.; Cheng Qi, J.; Gemmell, R.; Krilis, S.A. beta2-Glycoprotein I protects thrombin from inhibition by heparin cofactor II: potentiation of this effect in the presence of anti-beta2-glycoprotein I autoantibodies (2008), Arthritis Rheum., 58, 1146-1155.
[Cuccioloni 2009] Cuccioloni, M.; Mozzicafreddo, M.; Sparapani, L.; Spina, M.; Eleuteri, A.M.; Fioretti, E.; Angeletti, M. Pomegranate fruit components modulate human thrombin (2009), Fitoterapia, 80, 301-305.
[Kashyap 2009] Kashyap, V.S.; Ginsberg, J.S.; Davidson, B.L.; Comp, P.C.; Francis, C.W.; Friedman, R.J.; Huo, M.H.; Lieberman, J.R.; Muntz, J.E.; Raskob, G.E.; Clements, M.L.; Hantel, S.; Schnee, J.M.; Caprini, J.A. Oral thrombin inhibitor dabigatran etexilate vs North American enoxaparin regimen for prevention of venous thromboembolism after knee arthroplasty surgery (2009), J. Arthroplasty, 24, 1-9.
[Liao 2009] Liao, M.; Zhou, J.; Gong, H.; Boldbaatar, D.; Shirafuji, R.; Battur, B.; Nishikawa, Y.; Fujisaki, K. Hemalin, a thrombin inhibitor isolated from a midgut cDNA library from the hard tick Haemaphysalis longicornis (2009), J. Insect Physiol., 55, 164-173.
[Ilas 2008] Ilas, J.; Tomasic, T.; Kikelj, D. Novel potent and selective thrombin inhibitors based on a central 1,4-benzoxazin-3(4H)-one scaffold (2008), J. Med. Chem., 51, 2863-2867.
[Mueller 2008] Mueller, J.; Freitag, D.; Mayer, G.; Poetzsch, B. Anticoagulant characteristics of HD1-22, a bivalent aptamer that specifically inhibits thrombin and prothrombinase (2008), J. Thromb. Haemost., 6, 2105-2112.
[Curzio 2008] Curzio, K.M.; Cheng-Lai, A.; Kheyfets, V.; Sinnet, M.; Billett, H.H. A comparison of direct thrombin inhibitors in the treatment of heparin-induced thrombocytopenia: a single institution experience (2008), J. Thromb. Thrombolysis, 28, 117-123.
[Mo 2008] Mo, W.; Zhang, Y.L.; Chen, H.S.; Wang, L.S.; Song, H.Y. A novel hirudin derivative characterized with anti-platelet aggregations and thrombin inhibition (2008), J. Thromb. Thrombolysis, 28, 230-237.
[Fitzgibbon 2009] Fitzgibbon, J.; Morrison, J.J.; Smith, T.J.; OBrien, M. Modulation of human uterine smooth muscle cell collagen contractility by thrombin, Y-27632, TNF alpha and indomethacin (2009), Reprod. Biol. Endocrinol., 7, 2-2.
[Sugawara 2009] Sugawara, T.; Jadhav, V.; Ayer, R.; Chen, W.; Suzuki, H.; Zhang, J.H. Thrombin inhibition by argatroban ameliorates early brain injury and improves neurological outcomes after experimental subarachnoid hemorrhage in rats (2009), Stroke, 40, 1530-1532.
[Ben Mansour 2009] Ben Mansour, M.; Dhahri, M.; Venisse, L.; Jandrot-Perrus, M.; Chaubet, F.; Maaroufi, R.M. Mechanism of thrombin inhibition by heparin cofactor II and antithrombin in the presence of the ray (Raja radula) skin dermatan sulfate (2009), Thromb. Res., 123, 902-908.
[Cooper 2009] Cooper, T.; Taber, D.; Mazur, J. Implementation of a collaborative drug therapy management service for inpatients receiving direct thrombin inhibitors (2009), Am. J. Health Syst. Pharm., 66, 1297-1303.
[Suzuki 2009] Suzuki, T.; Ikewaki, J.; Iwata, H.; Ohashi, Y.; Ichinose, A. The first two Japanese cases of severe type I congenital plasminogen deficiency with ligneous conjunctivitis: successful treatment with direct thrombin inhibitor and fresh plasma (2009), Am. J. Hematol., 84, 363-365.
[Bogatkevich 2009] Bogatkevich, G.S.; Ludwicka-Bradley, A.; Silver, R.M. Dabigatran, a direct thrombin inhibitor, demonstrates antifibrotic effects on lung fibroblasts (2009), Arthritis Rheum., 60, 3455-3464.
[Kovach 2009] Kovach, I.M.; Kelley, P.; Eddy, C.; Jordan, F.; Baykal, A. Proton bridging in the interactions of thrombin with small inhibitors (2009), Biochemistry, 48, 7296-7304.
[Lima 2009] Lima, L.M.; Becker, C.F.; Giesel, G.M.; Marques, A.F.; Cargnelutti, M.T.; de Oliveira Neto, M.; Monteiro, R.Q.; Verli, H.; Polikarpov, I. Structural and thermodynamic analysis of thrombin:suramin interaction in solution and crystal phases (2009), Biochim. Biophys. Acta, 1794, 873-881.
[Freitas 2010] Freitas, S.C.; Barbosa, M.A.; Martins, M.C. The effect of immobilization of thrombin inhibitors onto self-assembled monolayers on the adsorption and activity of thrombin (2010), Biomaterials, 31, 3772-3780.
[Verghese 2009] Verghese, J.; Liang, A.; Sidhu, P.P.; Hindle, M.; Zhou, Q.; Desai, U.R. First steps in the direction of synthetic, allosteric, direct inhibitors of thrombin and factor Xa (2009), Bioorg. Med. Chem. Lett., 19, 4126-4129.
[Kastl 2009] Kastl, S.P.; Speidl, W.S.; Katsaros, K.M.; Kaun, C.; Rega, G.; Assadian, A.; Hagmueller, G.W.; Hoeth, M.; de Martin, R.; Ma, Y.; Maurer, G.; Huber, K.; Wojta, J. Thrombin induces the expression of oncostatin M via AP-1 activation in human macrophages: a link between coagulation and inflammation (2009), Blood, 114, 2812-2818.
[Azizova 2009b] Azizova, O.A.; Shvachko, A.G.; Aseichev, A.V. Effect of iron ions on functional activity of thrombin (2009), Bull. Exp. Biol. Med., 148, 776-779.
[Zhang 2010] Zhang, T.; Ma, Z.; Wang, R.; Wang, Y.; Wang, S.; Cheng, Z.; Xu, H.; Jin, X.; Li, W.; Wang, X. Thrombin facilitates invasion of ovarian cancer along peritoneum by inducing monocyte differentiation toward tumor-associated macrophage-like cells (2010), Cancer Immunol. Immunother., 59, 1097-1108.
[Green 2010] Green, D.; Karpatkin, S. Role of thrombin as a tumor growth factor (2010), Cell Cycle, 9, 656-661.
[Stangier 2009] Stangier, J.; Clemens, A. Pharmacology, pharmacokinetics, and pharmacodynamics of dabigatran etexilate, an oral direct thrombin inhibitor (2009), Clin. Appl. Thromb. Hemost., 15, 9S-16S.
[Turpie 2009] Turpie, A.G. Direct Factor Xa and direct thrombin inhibitors: a clinical trial update (2009), Curr. Opin. Drug Discov. Devel., 12, 497-508.
[Lip 2009] Lip, G.Y.; Rasmussen, L.H.; Olsson, S.B.; Jensen, E.C.; Persson, A.L.; Eriksson, U.; Wahlander, K.F.; Wahlander, K.F. Oral direct thrombin inhibitor AZD0837 for the prevention of stroke and systemic embolism in patients with non-valvular atrial fibrillation: a randomized dose-guiding, safety, and tolerability study of four doses of AZD0837 vs. vitamin K antagonists (2009), Eur. Heart J., 30, 2897-2907.
[Numakura 2010] Numakura, M.; Kusakabe, N.; Ishige, K.; Ohtake-Niimi, S.; Habuchi, H.; Habuchi, O. Preparation of chondroitin sulfate libraries containing disulfated disaccharide units and inhibition of thrombin by these chondroitin sulfates (2010), Glycoconj. J., 27, 479-489.
[Schaden 2010] Schaden, E.; Kozek-Langenecker, S.A. Direct thrombin inhibitors: pharmacology and application in intensive care medicine (2010), Intensive Care Med., 36, 1127-1137.
[Squizzato 2009] Squizzato, A.; Dentali, F.; Steidl, L.; Ageno, W. New direct thrombin inhibitors (2009), Intern. Emerg. Med., 4, 479-484.
[Petrera 2009] Petrera, N.S.; Stafford, A.R.; Leslie, B.A.; Kretz, C.A.; Fredenburgh, J.C.; Weitz, J.I. Long range communication between exosites 1 and 2 modulates thrombin function (2009), J. Biol. Chem., 284, 25620-25629.
[Sarilla 2010] Sarilla, S.; Habib, S.Y.; Kravtsov, D.V.; Matafonov, A.; Gailani, D.; Verhamme, I.M. Sucrose octasulfate selectively accelerates thrombin inactivation by heparin cofactor II (2010), J. Biol. Chem., 285, 8278-8289.
[Nicolotti 2010] Nicolotti, O.; Giangreco, I.; Miscioscia, T.F.; Convertino, M.; Leonetti, F.; Pisani, L.; Carotti, A. Screening of benzamidine-based thrombin inhibitors via a linear interaction energy in continuum electrostatics model (2010), J. Comput. Aided Mol. Des., 24, 117-129.
[Nilsson 2009] Nilsson, M.; Haemaelaeinen, M.; Ivarsson, M.; Gottfries, J.; Xue, Y.; Hansson, S.; Isaksson, R.; Fex, T. Compounds binding to the S2-S3 pockets of thrombin (2009), J. Med. Chem., 52, 2708-2715.
[Baum 2009] Baum, B.; Muley, L.; Heine, A.; Smolinski, M.; Hangauer, D.; Klebe, G. Think twice: understanding the high potency of bis(phenyl)methane inhibitors of thrombin (2009), J. Mol. Biol., 391, 552-564.
[Robert 2009] Robert, S.; Ghiotto, J.; Pirotte, B.; David, J.L.; Masereel, B.; Pochet, L.; Dogne, J.M. Is thrombin generation the new rapid, reliable and relevant pharmacological tool for the development of anticoagulant drugs? (2009), Pharmacol. Res., 59, 160-166.
[Christersson 2010] Christersson, C.; Johnell, M.; Siegbahn, A. The influence of direct thrombin inhibitors on the formation of platelet-leukocyte aggregates and tissue factor expression (2010), Thromb. Res., 126, e327-e333.
[Zavyalova 2012] Zavyalova, E.G.; Protopopova, A.D.; Yaminsky, I.V.; Kopylov, A.M. Kinetic characterization of inhibition of human thrombin with DNA aptamers by turbidimetric assay (2012), Anal. Biochem., 421, 234-239.
[Parrales 2011] Parrales, A.; Lopez, E.; Lopez-Colome, A.M. Thrombin activation of PI3K/PDK1/Akt signaling promotes cyclin D1 upregulation and RPE cell proliferation (2011), Biochim. Biophys. Acta, 1813, 1758-1766.
[Marino 2010] Marino, F.; Pelc, L.A.; Vogt, A.; Gandhi, P.S.; Di Cera, E. Engineering thrombin for selective specificity toward protein C and PAR1 (2010), J. Biol. Chem., 285, 19145-19152.
[Kerk 2010] Kerk, N.; Strozyk, E.A.; Poeppelmann, B.; Schneider, S.W. The mechanism of melanoma-associated thrombin activity and von Willebrand factor release from endothelial cells (2010), J. Invest. Dermatol., 130, 2259-2268.
[Koh 2011] Koh, C.Y.; Kumar, S.; Kazimirova, M.; Nuttall, P.A.; Radhakrishnan, U.P.; Kim, S.; Jagadeeswaran, P.; Imamura, T.; Mizuguchi, J.; Iwanaga, S.; Swaminathan, K.; Kini, R.M. Crystal structure of thrombin in complex with s-variegin: insights of a novel mechanism of inhibition and design of tunable thrombin inhibitors (2011), PLoS ONE, 6, e26367.
[Liu 2010] Liu, L.; Ma, H.; Yang, N.; Tang, Y.; Guo, J.; Tao, W.; Duan, J. A series of natural flavonoids as thrombin inhibitors: structure-activity relationships (2010), Thromb. Res., 126, e365-e378.
[Zavyalova 2015] Zavyalova, E.; Kopylov, A. Multiple inhibitory kinetics reveal an allosteric interplay among thrombin functional sites (2015), Thromb. Res., 135, 212-216.